Pathway figure: An integrated in silico analysis highlighted angiogenesis regulating miRNA-mRNA network in PCOS pathophysiology
Paper: An integrated in silico analysis highlighted angiogenesis regulating miRNA-mRNA network in PCOS pathophysiology. Krutika Patil, et al. J Assist Reprod Genet. 2022 Feb;39(2):427-440. PMC8760593, F4

Caption: MiRNA-mRNA gene interaction network of four selected targets from the PI3K/Akt signaling pathway. The miRNA-mRNA interaction network was constructed using Cytoscape. The most enriched PI3K/Akt signaling pathway was used to select 4 angiogenesis-associated genes which were dysregulated in PCOS and 4 miRNAs regulating these genes. Purple-colored nodes represent miRNAs that are selected for validation by gene expression studies. PI3K, phosphatidylinositol 3-kinase
